Candidate Homo sapiens genes, from OCR of the figure and alias matching: ATF4, DDIT3, BCL2, BAX

Caption: Representative cartoon with the potential mechanisms of resveratrol in aging mice.
Paper: Verification of Resveratrol Inhibits Intestinal Aging by Downregulating ATF4/Chop/Bcl-2/Bax Signaling Pathway: Based on Network Pharmacology and Animal Experiment. Tian-hao Liu, et al. Front Pharmacol. 2020;11:1064. PMC7366860, F9
Pathway figure: Representative cartoon with the potential mechanisms of resveratrol in aging mice
